Caption: Individual and groups of miRNAs are associated with aging and aging-related pathways that mediate signals from the external and internal environments and center on the insulin signaling pathway. In particular, let-7, miR-71, and miR-34 are connected to multiple pathways.
Paper: MicroRNAs and the genetic network in aging. Sachi Inukai, et al. J Mol Biol. ;425(19):3601-3608. PMC3692586, F1
Pathway figure: MicroRNAs and the genetic network in aging
